MEGF10 (multiple EGF-like-domains 10)
Signalling relations curated in SPIKE. Organism: Homo sapiens.

Interacts with: CUL7 (Y2H) [PMID 17145710]; GRB10 (Y2H) [PMID 12421765, 17145710]; MCF2L2 (Y2H) [PMID 17145710]; BAHD1 (Y2H) [PMID 17145710]; RANBP10 (Y2H) [PMID 12421765, 17145710]; SART3 (Y2H) [PMID 17145710]; TMEM132A (Y2H) [PMID 17145710]; SCAPER (Y2H) [PMID 17145710]; DHX16 (Y2H) [PMID 12421765, 17145710]; ZNFX1 (Y2H) [PMID 17145710]; ITSN2 (Y2H) [PMID 17145710]; AP2M1 (Y2H) [PMID 12421765, 17145710]; SHTN1 (Y2H) [PMID 17145710]; HSPA12A (Y2H) [PMID 17145710]; HDAC4 (Y2H) [PMID 17145710]; SNRNP200 (Y2H) [PMID 12421765, 17145710]